pretilachlor
Mus musculus, Comparative Toxicogenomics Database, MeSH C118050

Interactions in context:
- pretilachlor binds to and results in increased activity of NR1I2 protein (PMID 21115097)
